Yan2012 - Rb-E2F pathway dynamics with miR449 (BioModels BIOMD0000000720)

Organism: Mammalia
Publication: PMID 23028477, doi:10.1371/journal.pone.0043908
Annotated as: GO:0007049, Reactome R-HSA-69206

MiRNAs, which are a family of small non-coding RNAs, regulate a broad array of physiological and developmental processes. However, their regulatory roles have remained largely mysterious. E2F is a positive regulator of cell cycle progression and also a potent inducer of apoptosis. Positive feedback loops in the regulation of Rb-E2F pathway are predicted and shown experimentally. Recently, it has been discovered that E2F induce a cluster of miRNAs called miR449. In turn, E2F is inhibited by miR449 through regulating different transcripts, thus forming negative feedback loops in the interaction network. Here, based on the integration of experimental evidence and quantitative data, we studied Rb-E2F pathway coupling the positive feedback loops and negative feedback loops mediated by miR449. Therefore, a mathematical model is constructed based in part on the model proposed in Yao-Lee et al. (2008) and nonlinear dynamical behaviors including the stability and bifurcations of the model are discussed.
Publication: Dynamical behaviors of Rb-E2F pathway including negative feedback loops involving miR449. | Yan F, Liu H, Hao J, Liu Z | PloS one , 1/ 2012 , Volume 7 , Issue 9 , pages: e43908 , PubMed ID: 23028477 | Department of Mathematics, Shanghai University, Shanghai, PR China. | MiRNAs, which are a family of small non-coding RNAs, regulate a broad array of physiological and developmental processes. However, their regulatory roles have remained largely mysterious. E2F is a positive regulator of cell cycle progression and also a potent inducer of apoptosis. Positive feedback loops in the regulation of Rb-E2F pathway are predicted and shown experimentally. Recently, it has been discovered that E2F induce a cluster of miRNAs called miR449. In turn, E2F is inhibited by miR449 through regulating different transcripts, thus forming negative feedback loops in the interaction network. Here, based on the integration of experimental evidence and quantitative data, we studied Rb-E2F pathway coupling the positive feedback loops and negative feedback loops mediated by miR449. Therefore, a mathematical model is constructed based in part on the model proposed in Yao-Lee et al. (2008) and nonlinear dynamical behaviors including the stability and bifurcations of the model are discussed. A comparison is given to reveal the implication of the fundamental differences of Rb-E2F pathway between regulation and deregulation of miR449. Coherent with the experiments it predicts that miR449 plays a critical role in regulating the cell cycle progression and provides a twofold safety mechanism to avoid excessive E2F-induced proliferation by cell cycle arrest and apoptosis. Moreover, numerical simulation and bifurcation analysis shows that the mechanisms of the negative regulation of miR449 to three different transcripts are quite distinctive which needs to be verified experimentally. This study may help us to analyze the whole cell cycle process mediated by other miRNAs more easily. A better knowledge of the dynamical behaviors of miRNAs mediated networks is also of interest for bio-engineering and artificial control.

Compartments: cell (size 1) NCIT:C12958

Species
- E2F: initial 1.2; UniProt Q01094 E2F1
- Myc: initial 0; UniProt P01106 MYC
- CycD: initial 0; UniProt Q00534 CDK6; UniProt P11802 CDK4; UniProt P30279 CCND2; UniProt P30281 CCND3; UniProt P24385 CCND1
- RE: initial 0; UniProt Q01094 E2F1; UniProt P06400 RB1
- CycE: initial 0; UniProt P24864 CCNE1; UniProt P24941 CDK2
- RB: initial 0.55; UniProt P06400 RB1
- miR449: initial 0
- S: initial 3; fixed; NCIT:C20424
- PRB: initial 0; UniProt P06400 RB1; NCIT:C1897

Reactions
1. reaction: (nothing) => E2F
   modifier: Myc (raises the rate)
   rate = compartment * self_promoting_michaelis_menten(ksE1, Myc, JM, E2F, JE)
2. reaction_1: (nothing) => E2F
   modifier: Myc (raises the rate)
   rate = compartment * function(ksE2, Myc, JM)
3. reaction_2: RE => E2F + PRB
   modifier: CycD (raises the rate)
   rate = compartment * function_1(kP1, CycD, RE, JCD)
4. reaction_3: RE => E2F + PRB
   modifier: CycE (raises the rate)
   rate = compartment * function_1(kP2, CycE, RE, JCE)
5. reaction_4: E2F => (nothing)
   rate = compartment * kdE * E2F
6. reaction_5: E2F + RB => RE
   rate = compartment * kRE * E2F * RB
7. reaction_6: (nothing) => miR449
   modifier: E2F (raises the rate)
   rate = compartment * function(ksmiR, E2F, JE)
8. reaction_7: miR449 => (nothing)
   rate = compartment * kdmiR * miR449
9. reaction_8: miR449 + Myc => (nothing)
   modifier: miR449
   rate = compartment * function_1(kdM2, miR449, Myc, JM)
10. reaction_9: miR449 + CycD => (nothing)
   modifier: miR449
   rate = compartment * function_1(kdCD2, miR449, CycD, JCD)
11. reaction_10: miR449 + CycE => (nothing)
   modifier: miR449
   rate = compartment * function_1(kdCE2, miR449, CycE, JCE)
12. reaction_11: (nothing) => Myc
   modifier: S (raises the rate)
   rate = compartment * function(ksM, S, JS)
13. reaction_12: Myc => (nothing)
   rate = compartment * kdM1 * Myc
14. reaction_13: (nothing) => CycD
   modifier: S (raises the rate)
   rate = compartment * function(ksCD1, S, JS)
15. reaction_14: (nothing) => CycD
   modifier: Myc (raises the rate)
   rate = compartment * function(ksCD2, Myc, JM)
16. reaction_15: CycD => (nothing)
   modifier: S
   rate = compartment * kdCD1 * CycD
17. reaction_16: (nothing) => CycE
   modifier: E2F (raises the rate)
   rate = compartment * function(ksCE, E2F, JE)
18. reaction_17: CycE => (nothing)
   rate = compartment * kdCE1 * CycE
19. reaction_18: (nothing) => RB
   rate = compartment * Constant_flux__irreversible(ksR)
20. reaction_19: PRB => RB
   modifier: PRB
   rate = compartment * function(kP, PRB, JP)
21. reaction_20: RB => (nothing)
   rate = compartment * kdR * RB
22. reaction_21: RB => PRB
   modifier: CycD (raises the rate)
   rate = compartment * function_1(kP1, CycD, RB, JCD)
23. reaction_22: RB => PRB
   modifier: CycE (raises the rate)
   rate = compartment * function_1(kP2, CycE, RB, JCE)
24. reaction_23: PRB => (nothing)
   rate = compartment * kdP * PRB
25. reaction_24: RE => (nothing)
   rate = compartment * kdRE * RE

Functions
- Constant_flux__irreversible(v) = v
- self_promoting_michaelis_menten(k, M, J1, P, J2) = k * M / (J1 + M) * P / (J2 + P)
- function(k, M, J) = k * M / (J + M)
- function_1(k, M1, M2, J) = k * M1 * M2 / (J + M2)

Parameters
ksE1 = 0.4; JM = 0.15; JE = 0.15; ksE2 = 0.003; kP1 = 18; JCD = 0.92; kP2 = 18; JCE = 0.92; kdE = 0.25; kRE = 180; ksmiR = 1.4; kdmiR = 0.02
ksM = 1; JS = 0.5; kdM1 = 0.7; kdM2 = 0.6; ksCD1 = 0.45; ksCD2 = 0.03; kdCD1 = 1.5; kdCD2 = 1; ksCE = 0.35; kdCE1 = 1.5; kdCE2 = 0.7; ksR = 0.18
kP = 3.6; JP = 0.01; kdR = 0.06; kdP = 0.06; kdRE = 0.03